Reaction: renierapurpurin = beta,chi-carotene
Not balanced or not checked.
Compounds:
- renierapurpurin (MNXM12879; metacycM:CPD-11457), C40H48, charge 0, SMILES CC1=CC=C(/C=C/C(C)=C/C=C/C(C)=C/C=C/C=C(C)/C=C/C=C(C)/C=C/C2=C(C)C(C)=C(C)C=C2)C(C)=C1C
- beta,chi-carotene (MNXM13287; metacycM:CPD-11456), C40H52, charge 0, SMILES CC1=CC=C(/C=C/C(C)=C/C=C/C(C)=C/C=C/C=C(C)/C=C/C=C(C)/C=C/C2=C(C)CCCC2(C)C)C(C)=C1C

The same reaction in each source database:
- ModelSEED: beta,chi-carotene = 4 H+ + chi,chi-carotene

Names: RXN-10649.c

Source identifiers: ModelSEED rxn21002
MetaNetX MNXR175786
